(GlcNAc)1(MurNAc)1(D-Ala-D-Ala-A2pm-gamma-D-Glu-Ala)1(PP-Und)1 (cpd21684) in ModelSEED biochemistry

KEGG G10555

Formed in:
- UDP-N-acetylglucosamine + (MurNAc)1(D-Ala-D-Ala-A2pm-gamma-D-Glu-Ala)1(PP-Und)1 <=> UDP + (GlcNAc)1(MurNAc)1(D-Ala-D-Ala-A2pm-gamma-D-Glu-Ala)1(PP-Und)1 (rxn31498)
Consumed in:
- (GlcNAc)1(MurNAc)1(D-Ala-D-Ala-A2pm-gamma-D-Glu-Ala)1(PP-Und)1 <=> Bactoprenyl diphosphate + (GlcNAc)1(MurNAc)1(*)1(D-Ala-D-Ala-A2pm-gamma-D-Glu-Ala)1(PP-Und)1 (rxn39636)